# acid stress chaperone HdeB
KEGG ortholog K19778
Symbol: hdeB

Functional classification
- KEGG Orthology (KO) > Brite Hierarchies > Protein families: genetic information processing > Chaperones and folding catalysts
- Chaperones and folding catalysts > Other chaperones and cochaperones > Others

Genes in model organisms
- Escherichia coli K-12 MG1655: hdeB

References
- Kern R et al. Escherichia coli HdeB is an acid stress chaperone. J Bacteriol 189:603-10 (2007) PMID:17085547
